# Mammarenavirus nucleoprotein
KEGG ortholog K25301
Symbol: N
EC: 3.1.13.-

## Pathways
- Viral genome structure (map03230)
- Viral replication (map03240)
- Virion - Lassa virus and SFTS virus (map03273)

## Functional classification
- KEGG Orthology (KO) > Brite Hierarchies > Viral protein families > Viral proteins
- Viral proteins > -ssRNA viruses > Mammarenavirus

## References
- Auperin DD and McCormick JB. Nucleotide sequence of the Lassa virus (Josiah strain) S genome RNA and amino acid sequence comparison of the N and GPC proteins to other arenaviruses. Virology 168:421-5 (1989) PMID:2916333
